Reaction: NADH (MNXM10) + pyridoxal 5'-phosphate (MNXM161) + H(+) (MNXM1) = pyridoxine 5'-phosphate (MNXM454) + NAD(+) (MNXM8)
Mass and charge balanced.

The same reaction in each source database:
- BiGG: H+ + Nicotinamide adenine dinucleotide - reduced + Pyridoxal 5'-phosphate = Nicotinamide adenine dinucleotide + Pyridoxine 5'-phosphate
- ModelSEED: NAD + Pyridoxine phosphate = NADH + Pyridoxal phosphate + H+
- VMH: Nicotinamide adenine dinucleotide + Pyridoxine 5-phosphate => h + Nicotinamide adenine dinucleotide - reduced + Pyridoxal 5-phosphate

Names: Pyridoxine 5'-phosphate oxidase (anaerboic; pyridoxine 5'-phosphate oxidase (anaerboic; PDX5PO2

Source identifiers: BiGG PDX5PO2, ModelSEED rxn09071, VMH PDX5PO2
MetaNetX MNXR102437
